TRIM77 (Homo sapiens): relations recorded in Comparative Toxicogenomics Database

TRIM77 is affected by aflatoxin B1 [PMID 27153756].